tpo signaling pathway
Signed pathway graph from BioCarta. Organism: Homo sapiens.
Genes (18): CSNK2A1, ELK1, FOS, GRB2, HRAS, JAK2, JUN, MAP2K1, MAPK3, MPL, PLCG1, PRRT2, RAF1, RASA1, STAT1, STAT3, THPO, TPO

- PIP2 activates or gives rise to (+) IP3; DAG
- IP3 activates or gives rise to (+) Ca2+
- Ca2+ activates or gives rise to (+) PKC
- CSNK2A1 inhibits (-) JUN
- RASA1 activates or gives rise to (+) GTP
- TPO/TPO/TPO R/TPO R is a complex of MPL, THPO
- TPO/TPO/TPO R/TPO R activates or gives rise to (+) PI3K; STAT3; PLCG1; STAT5; STAT1; JAK2; SHC/GRB2/SOS-1
- SHC/GRB2/SOS-1 activates or gives rise to (+) GDP
- STAT5/STAT5 is a complex of STAT5
- STAT5/STAT5 activates or gives rise to (+) STAT5/STAT5
- PLCG1 activates or gives rise to (+) DAG
- DAG activates or gives rise to (+) PKC
- STAT1/STAT3 is a complex of STAT3, STAT1
- STAT1/STAT3 activates or gives rise to (+) STAT1/STAT3
- MAPK3 activates or gives rise to (+) ELK1; JUN; MAPK3
- ELK1 activates or gives rise to (+) FOS
- AP-1 is a complex of FOS, JUN
- MAP2K1 activates or gives rise to (+) MAPK3
- RAF1 activates or gives rise to (+) MAP2K1
- HRAS activates or gives rise to (+) RAF1; GDP; HRAS; GTP
- GDP activates or gives rise to (+) HRAS; GTP
- GTP activates or gives rise to (+) HRAS; GDP